PWP1: innate immunity interactions
Curated in InnateDB. Organism: Homo sapiens.

- RNF2 (RING1B) physically associates with PWP1 (physical association). anti bait coimmunoprecipitation, epithelial cell, prostate gland, PMID 24457600